Automatic matches of the figure's words to Homo sapiens gene names (unchecked): GPR37, ARG1, MICU3, CXCL1, CXCL5, VDAC1

Caption: Lactylation regulates key functional pathways in neutrophils. H3K18la enhances the transcription of MICU3, and the resulting MICU3–VDAC1 interaction promotes mitochondrial autophagy, activating neutrophil extracellular trap (NET) formation. In hypoxic inflammatory lesions, increased glycolytic activity in CD71⁺ neutrophils elevates lactate accumulation and lysine lactylation (Kla) levels, which upregulate Arg1 expression and suppress T cell activation by depleting local arginine. Moreover, activation of the G protein–coupled receptor GPR37 elevates H3K18la levels, inducing the expression of chemokines CXCL1 and CXCL5, which recruit neutrophils to inflammatory sites and amplify local inflammation
Paper: Lactylation at the crossroads of immune metabolism and epigenetic regulation: revealing its role in rheumatic immune diseases. Ziheng Zhu, et al. J Transl Med. 2026;24(NA). PMC12772057, F4
Pathway figure: Lactylation regulates key functional pathways in neutrophils
